IscR - Clostridia-2
Clostridia-2, RegPrecise 3

Biological process: Iron-sulfur cluster biogenesis
Effector: Iron-sulfur cluster redox state
Regulator family: Rrf2
Regulator type: Transcription factor
Regulation mode: repressor
Genomes: Clostridium difficile 630 (3 genes); Clostridium bartlettii DSM 16795 (4 genes); Clostridium hiranonis DSM 13275 (4 genes)
Most common sites: TTAATCTTGACAAAATTAGTAGGGTATAA, GTAATTCCTACTAAAACAGTATGAATTAG, TTAATTCTGACTAAAATAGTCAAAATTAA, TTAATGTTGACAAAAACACTCAAGTATAA, ACAAATCATACTAAAATAGTAGGAAATAA, TAATACTTGACAAAAATAGTCGGATATAA

Regulated gene orthologs, most conserved first:
- iscR (Iron-sulfur cluster assembly transcription factor IscR): 3 of 3 genomes (CD1278, CLOBAR_02189, CLOHIR_01195)
- iscS (Cysteine desulfurase (EC 2.8.1.7)): 3 of 3 genomes (CD1279, CLOBAR_02188, CLOHIR_01196)
- iscU (Iron-sulfur cluster assembly scaffold protein IscU/NifU-like): 3 of 3 genomes (CD1280, CLOBAR_02187, CLOHIR_01197)
- trmU (tRNA (5-methylaminomethyl-2-thiouridylate)-methyltransferase (EC 2.1.1.61)): 2 of 3 genomes (CLOBAR_02186, CLOHIR_01198)
